Regulator: ETV4 (ETS variant transcription factor 4)
Species: Homo sapiens
Database: CollecTRI2
Regulator class: DNA-binding transcription factor
Content: signed links from curated resources and from text mining of abstracts (ExTRI2); counts in brackets are statements of an increase or a decrease

Activated targets (119):
- CSF1R (colony stimulating factor 1 receptor): ExTRI2; PMID 7964503
- MMP9 (matrix metallopeptidase 9): ExTRI2, TFactS, NTNU Curated (15 up, 0 down); PMID 23161884, 22610349, 8570199, 18644862, 36716247, 10836994, 17475671, 25544710 and 5 more
- CXCR5 (C-X-C motif chemokine receptor 5): ExTRI2; PMID 34582976
- TXN (thioredoxin): ExTRI2; PMID 12414792
- WNT8B (Wnt family member 8B): Pavlidis2021; PMID 26656997
- KIF2A (kinesin family member 2A): ExTRI2 (3 up, 0 down); PMID 32106376
- SERPINB3 (serpin family B member 3): NTNU Curated (2 up, 0 down); PMID 15350549
- DLK1 (delta like non-canonical Notch ligand 1): ExTRI2 (4 up, 0 down); PMID 34229599
- CAT (catalase): ExTRI2; PMID 7626664
- TWIST1 (twist family bHLH transcription factor 1): ExTRI2, NTNU Curated (6 up, 0 down); PMID 19383905, 32296610, 12702582, 35477769, 23552736
- PLAU (plasminogen activator, urokinase): ExTRI2, TFactS, GEREDB, NTNU Curated (25 up, 0 down); PMID 11676474, 9295342, 1330539, 8570190, 8761947, 7760840, 25544710, 9562601 and 9 more
- CXCL1 (C-X-C motif chemokine ligand 1): ExTRI2; PMID 35296440
- GGT1 (gamma-glutamyltransferase 1): ExTRI2, NTNU Curated; PMID 10026114, 9209098
- LAIR1 (leukocyte associated immunoglobulin like receptor 1): ExTRI2 (2 up, 0 down); PMID 29915163
- TIMP1 (TIMP metallopeptidase inhibitor 1): ExTRI2, TFactS, NTNU Curated (2 up, 0 down); PMID 10692475, 10051488, 1420363
- MMP7 (matrix metallopeptidase 7): ExTRI2, TRRUST, NTNU Curated, DoRothEA_A (15 up, 0 down); PMID 11158322, 12851697, 8294454, 15138601, 15800927, 26356816, 11274170, 14604892 and 1 more
- SULT1E1 (sulfotransferase family 1E member 1): ExTRI2; PMID 9920775
- HPGD (15-hydroxyprostaglandin dehydrogenase): ExTRI2, TFactS, GEREDB, NTNU Curated (3 up, 0 down); PMID 10650939
- MMP3 (matrix metallopeptidase 3): ExTRI2, TFactS; PMID 8663478
- WT1 (WT1 transcription factor): ExTRI2, NTNU Curated, DoRothEA_A (4 up, 0 down); PMID 14988020, 21184241
- CCND3 (cyclin D3): ExTRI2, TRRUST, GEREDB, NTNU Curated (8 up, 0 down); PMID 17467662
- MMP14 (matrix metallopeptidase 14): ExTRI2, TRRUST, NTNU Curated (15 up, 0 down); PMID 15756447, 18425363, 17475671, 37897911, 34757684, 19898483, 23967226
- RGCC (regulator of cell cycle): ExTRI2, NTNU Curated; PMID 21613609
- LDHA (lactate dehydrogenase A): ExTRI2; PMID 34052833
- SLC39A4 (solute carrier family 39 member 4): ExTRI2; PMID 35777482
- RAD51 (RAD51 recombinase): ExTRI2, TFactS, NTNU Curated; PMID 16398215
- MADCAM1 (mucosal vascular addressin cell adhesion molecule 1): ExTRI2; PMID 9162097
- MEP1B (meprin A subunit beta): ExTRI2, GEREDB (2 up, 0 down); PMID 10190276
- SEMA3D (semaphorin 3D): ExTRI2; PMID 33097800
- CCND1 (cyclin D1): ExTRI2; PMID 29117940, 29371979
- MMP2 (matrix metallopeptidase 2): ExTRI2, TRRUST, TFactS, NTNU Curated, DoRothEA_A (8 up, 0 down); PMID 10506168, 15317818, 17258390, 18644862, 36716247, 25544710, 35817647, 18593949 and 2 more
- HES1 (hes family bHLH transcription factor 1): ExTRI2 (3 up, 0 down); PMID 34270850
- DVL2 (dishevelled segment polarity protein 2): ExTRI2 (2 up, 0 down); PMID 35121725
- BAX (BCL2 associated X, apoptosis regulator): ExTRI2, GEREDB, NTNU Curated (4 up, 0 down); PMID 15466854, 18510939
- MYCN (MYCN proto-oncogene, bHLH transcription factor): NTNU Curated; PMID 9285565
- IL6 (interleukin 6): ExTRI2; PMID 34552174
- MUC4 (mucin 4, cell surface associated): ExTRI2, TRRUST, GEREDB, NTNU Curated, DoRothEA_A (10 up, 0 down); PMID 15461591, 12855694
- CXCL8 (C-X-C motif chemokine ligand 8): ExTRI2, CytReg, NTNU Curated (12 up, 0 down); PMID 12471621, 21266854, 11112434, 14625302
- PXN (paxillin): ExTRI2; PMID 31670855
- MMP1 (matrix metallopeptidase 1): ExTRI2, TRRUST, NTNU Curated (16 up, 0 down); PMID 9794472, 14519134, 16707434, 9537651, 19307308, 31670855, 23531547, 32982961 and 5 more
- POU5F1 (POU class 5 homeobox 1): ExTRI2, SIGNOR, NTNU Curated (4 up, 0 down); PMID 24983502
- ZEB2 (zinc finger E-box binding homeobox 2): ExTRI2; PMID 23552736
- TERT (telomerase reverse transcriptase): TRRUST, NTNU Curated (3 up, 0 down); PMID 14678994
- TGFB1 (transforming growth factor beta 1): GEREDB; PMID 11469472
- MMP25 (matrix metallopeptidase 25): ExTRI2; PMID 30904617
- DUSP6 (dual specificity phosphatase 6): NTNU Curated; PMID 20346941
- NOTCH4 (notch receptor 4): NTNU Curated (3 up, 0 down); PMID 21679465
- EGLN1 (egl-9 family hypoxia inducible factor 1): ExTRI2, TRRUST, NTNU Curated; PMID 22075993
- GAP43 (growth associated protein 43): ExTRI2 (2 up, 0 down); PMID 26876757
- NEFL (neurofilament light chain): ExTRI2; PMID 26876757
- CXCR4 (C-X-C motif chemokine receptor 4): ExTRI2, NTNU Curated (11 up, 0 down); PMID 21831961, 19898483, 34052833
- HPSE (heparanase): ExTRI2; PMID 12584571
- CCL2 (C-C motif chemokine ligand 2): ExTRI2, NTNU Curated (4 up, 0 down); PMID 12471621, 36907560
- NOTCH1 (notch receptor 1): NTNU Curated; PMID 21679465
- GLI3 (GLI family zinc finger 3): Pavlidis2021; PMID 26656997
- TCF15 (transcription factor 15): ExTRI2; PMID 26224636
- NANOG (Nanog homeobox): ExTRI2 (5 up, 0 down); PMID 28412366
- AGTR1 (angiotensin II receptor type 1): HTRI, TRRUST, DoRothEA_A (2 up, 0 down); PMID 8206588
- SLC7A11 (solute carrier family 7 member 11): ExTRI2 (5 up, 0 down); PMID 34283663
- RAB8A (RAB8A, member RAS oncogene family): ExTRI2; PMID 36815135
- SCX (scleraxis bHLH transcription factor): ExTRI2, GOA, GEREDB (2 up, 0 down); PMID 15253939
- PCNA (proliferating cell nuclear antigen): ExTRI2, TFactS; PMID 1353754
- RPL32 (ribosomal protein L32): ExTRI2, TFactS, NTNU Curated (2 up, 0 down); PMID 1321041
- CAV1 (caveolin 1): ExTRI2, GEREDB, NTNU Curated (3 up, 0 down); PMID 19483189, 17390339, 15138262
- PDCD1LG2 (programmed cell death 1 ligand 2): ExTRI2; PMID 34623791
- VEGFA (vascular endothelial growth factor A): ExTRI2, HTRI, NTNU Curated (9 up, 0 down); PMID 19129951, 10104622, 33407520
- B3GNT3 (UDP-GlcNAc:betaGal beta-1,3-N-acetylglucosaminyltransferase 3): ExTRI2 (3 up, 0 down); PMID 37523127
- MSI2 (musashi RNA binding protein 2): ExTRI2 (3 up, 0 down); PMID 31253395
- PHLDA2 (pleckstrin homology like domain family A member 2): ExTRI2 (3 up, 0 down); PMID 37474643
- MYC (MYC proto-oncogene, bHLH transcription factor): ExTRI2 (2 up, 0 down); PMID 37934799, 21373373, 38085608
- PTGS2 (prostaglandin-endoperoxide synthase 2): ExTRI2, TRRUST, TFactS, GOA, NTNU Curated, DoRothEA_A (22 up, 0 down); PMID 11274170, 24983502, 21150337, 11901151, 19307308, 15800927, 14976201, 16912160 and 2 more
- PEG3 (paternally expressed 3): ExTRI2 (2 up, 0 down); PMID 10918598, 11292838
- PTK2 (protein tyrosine kinase 2): NTNU Curated (4 up, 0 down); PMID 24260201
- MIR25 (microRNA 25): ExTRI2 (3 up, 0 down); PMID 33876502, 34374476
- SIRT1 (sirtuin 1): ExTRI2; PMID 37080449
- ARID3B (AT-rich interaction domain 3B): ExTRI2; PMID 22860069
- ANXA2 (annexin A2): ExTRI2 (3 up, 0 down); PMID 34347084
- FOSL1 (FOS like 1, AP-1 transcription factor subunit): ExTRI2 (3 up, 0 down); PMID 32305558
- VIM (vimentin): ExTRI2, TRRUST, TFactS, SIGNOR, NTNU Curated, DoRothEA_A (16 up, 0 down); PMID 8895512, 9769935
- NEFM (neurofilament medium chain): ExTRI2; PMID 26876757
- CCND2 (cyclin D2): ExTRI2, TRRUST, NTNU Curated (4 up, 1 down); PMID 9339900, 23989931
- TNF (tumor necrosis factor): ExTRI2, TRRUST, TFactS, DoRothEA_A (4 up, 0 down); PMID 7896795, 37670477
- NOS3 (nitric oxide synthase 3): ExTRI2, TFactS, NTNU Curated; PMID 9614091, 12270858
- B4GALT5 (beta-1,4-galactosyltransferase 5): ExTRI2; PMID 17938207
- SPP1 (secreted phosphoprotein 1): ExTRI2, TFactS, NTNU Curated (4 up, 0 down); PMID 14990565, 18337582, 20053348, 16807234
- EMP1 (epithelial membrane protein 1): ExTRI2 (3 up, 0 down); PMID 34976153
- HK2 (hexokinase 2): ExTRI2; PMID 34052833
- NEK2 (NIMA related kinase 2): ExTRI2; PMID 34850664
- FGFR4 (fibroblast growth factor receptor 4): ExTRI2; PMID 36907560
- SOX10 (SRY-box transcription factor 10): ExTRI2 (2 up, 0 down); PMID 21775416
- TNFRSF1A (TNF receptor superfamily member 1A): ExTRI2, GEREDB; PMID 17410536
- ME1 (malic enzyme 1): ExTRI2; PMID 29654155
- GBX2 (gastrulation brain homeobox 2): ExTRI2 (2 up, 1 down); PMID 26691276, 26224636
- PPARG (peroxisome proliferator activated receptor gamma): ExTRI2, GEREDB (3 up, 0 down); PMID 20519739
- C2CD4D (C2 calcium dependent domain containing 4D): ExTRI2 (3 up, 0 down); PMID 34850664
- ETS1 (ETS proto-oncogene 1, transcription factor): ExTRI2, TRRUST, TFactS, NTNU Curated, DoRothEA_A (9 up, 0 down); PMID 8247540, 8423991, 11519038
- EP300 (EP300 lysine acetyltransferase): GEREDB; PMID 16786139
- MAPK11 (mitogen-activated protein kinase 11): ExTRI2 (3 up, 0 down); PMID 37670477
- MMP13 (matrix metallopeptidase 13): ExTRI2, TFactS, NTNU Curated (14 up, 0 down); PMID 10915220, 17612627, 19014879, 9119388, 9537651, 9888461, 29996935, 28446749 and 6 more
- TRPV1 (transient receptor potential cation channel subfamily V member 1): ExTRI2; PMID 35904071
- TGFBR2 (transforming growth factor beta receptor 2): TRRUST, TFactS, GEREDB, NTNU Curated, DoRothEA_A (2 up, 1 down); PMID 14976186
- CXCL5 (C-X-C motif chemokine ligand 5): ExTRI2; PMID 35296440
- F9 (coagulation factor IX): ExTRI2; PMID 10426997
- ETV4 (ETS variant transcription factor 4): NTNU Curated (2 up, 0 down); PMID 9467955, 16297865
- ABCB1 (ATP binding cassette subfamily B member 1): ExTRI2, NTNU Curated (6 up, 0 down); PMID 20980337
- CD274 (CD274 molecule): ExTRI2 (4 up, 0 down); PMID 36907560, 34623791
- P3H4 (prolyl 3-hydroxylase family member 4 (inactive)): ExTRI2; PMID 32018225
- PANX1 (pannexin 1): ExTRI2; PMID 25376229, 35194046
- SLC17A8 (solute carrier family 17 member 8): ExTRI2 (5 up, 2 down); PMID 26876757, 35089530
- MYB (MYB proto-oncogene, transcription factor): ExTRI2, TFactS; PMID 19898483, 7848925
- SNAI1 (snail family transcriptional repressor 1): NTNU Curated; PMID 21404275
- ZEB1 (zinc finger E-box binding homeobox 1): ExTRI2; PMID 23552736
- SMAD2 (SMAD family member 2): ExTRI2; PMID 21613609
- CTNNB1 (catenin beta 1): ExTRI2; PMID 35121725
- IRF4 (interferon regulatory factor 4): ExTRI2; PMID 38085608
- ZHX1 (zinc fingers and homeoboxes 1): ExTRI2, TFactS, GEREDB, NTNU Curated (4 up, 0 down); PMID 12527199
- MMP24 (matrix metallopeptidase 24): ExTRI2; PMID 27869830
- CPT1A (carnitine palmitoyltransferase 1A): ExTRI2; PMID 36427397
- ETV5 (ETS variant transcription factor 5): ExTRI2; PMID 16175655, 8661127

Repressed targets (19):
- CD44 (CD44 molecule (IN blood group)): ExTRI2; PMID 32108163
- CDH1 (cadherin 1): ExTRI2 (0 up, 3 down); PMID 33407520, 27063000, 28446749
- CDKN1A (cyclin dependent kinase inhibitor 1A): ExTRI2, GEREDB, NTNU Curated (8 up, 4 down); PMID 9223430, 32791988, 15500943, 23552736
- DUX4 (double homeobox 4): ExTRI2; PMID 33983905
- EPCAM (epithelial cell adhesion molecule): ExTRI2; PMID 32108163
- ERBB2 (erb-b2 receptor tyrosine kinase 2): ExTRI2, TRRUST, TFactS, GEREDB, NTNU Curated, DoRothEA_A (14 up, 35 down); PMID 10655108, 15235125, 16632435, 17168666, 7914192, 16786139, 11175365, 18409049 and 13 more
- FGF10 (fibroblast growth factor 10): ExTRI2, NTNU Curated (0 up, 4 down); PMID 19410332
- FGF8 (fibroblast growth factor 8): ExTRI2 (1 up, 1 down); PMID 26691276
- KDM5D (lysine demethylase 5D): ExTRI2 (1 up, 1 down); PMID 32196595
- MIR125A (microRNA 125a): ExTRI2; PMID 19881956
- OTX2 (orthodenticle homeobox 2): ExTRI2 (0 up, 2 down); PMID 26691276
- PLAUR (plasminogen activator, urokinase receptor): ExTRI2, TRRUST, TFactS, NTNU Curated, DoRothEA_A (3 up, 4 down); PMID 11234878, 11238946, 25544710, 30914208, 12817472
- RHEB (Ras homolog, mTORC1 binding): ExTRI2; PMID 36823378
- SEMA5B (semaphorin 5B): ExTRI2; PMID 33097800
- SHH (sonic hedgehog signaling molecule): ExTRI2, GEREDB, NTNU Curated (0 up, 5 down); PMID 19386269, 20826535
- SIK1 (salt inducible kinase 1): ExTRI2 (0 up, 3 down); PMID 33876502, 34374476
- SYN2 (synapsin II): ExTRI2, TRRUST, TFactS, GEREDB, NTNU Curated, DoRothEA_A (1 up, 1 down); PMID 7592648, 19842069
- THBS1 (thrombospondin 1): ExTRI2; PMID 33407520
- TP53 (tumor protein p53): ExTRI2 (0 up, 3 down); PMID 32791988

Targets with no sign in the literature, given a positive sign by the database's default rules (51):
- FOS (Fos proto-oncogene, AP-1 transcription factor subunit): ExTRI2, TFactS; PMID 35817647, 2162765, 9010223
- NOS2 (nitric oxide synthase 2): ExTRI2; PMID 25675838
- GRB14 (growth factor receptor bound protein 14): ExTRI2; PMID 34757684
- EGR2 (early growth response 2): GEREDB; PMID 20553903
- CXCR1 (C-X-C motif chemokine receptor 1): ExTRI2; PMID 34757684
- MED25 (mediator complex subunit 25): ExTRI2; PMID 23531547
- TRIM63 (tripartite motif containing 63): ExTRI2; PMID 35390449
- GALT (galactose-1-phosphate uridylyltransferase): HTRI; PMID 15611127
- TBXT (T-box transcription factor T): GEREDB; PMID 9920775
- BRIP1 (BRCA1 interacting DNA helicase 1): ExTRI2; PMID 34757684
- CD5 (CD5 molecule): ExTRI2; PMID 7536775
- PTPN3 (protein tyrosine phosphatase non-receptor type 3): ExTRI2; PMID 34757684
- MPG (N-methylpurine DNA glycosylase): ExTRI2; PMID 8756339
- HK1 (hexokinase 1): ExTRI2; PMID 36823378
- EGR1 (early growth response 1): ExTRI2; PMID 9010223
- MIR200B (microRNA 200b): ExTRI2; PMID 24072701
- SH2B2 (SH2B adaptor protein 2): ExTRI2; PMID 34757684
- ETV1 (ETS variant transcription factor 1): ExTRI2; PMID 32296610, 26158900
- BDKRB1 (bradykinin receptor B1): ExTRI2, TRRUST, TFactS, DoRothEA_A; PMID 10842322
- SLC9A3 (solute carrier family 9 member A3): TFactS
- KDR (kinase insert domain receptor): ExTRI2; PMID 34757684
- PCSK6 (proprotein convertase subtilisin/kexin type 6): ExTRI2; PMID 9378725
- PIN1 (peptidylprolyl cis/trans isomerase, NIMA-interacting 1): ExTRI2; PMID 24072701
- GBA1 (glucosylceramidase beta 1): TRRUST, GEREDB; PMID 9272862
- HSPA2 (heat shock protein family A (Hsp70) member 2): ExTRI2; PMID 34917686
- BST1 (bone marrow stromal cell antigen 1): ExTRI2; PMID 9030974
- POMC (proopiomelanocortin): ExTRI2; PMID 10554359
- TIMP2 (TIMP metallopeptidase inhibitor 2): TRRUST, TFactS, DoRothEA_A; PMID 8810321
- IER3 (immediate early response 3): ExTRI2; PMID 31511205
- PSG10P (pregnancy specific beta-1-glycoprotein 10, pseudogene): ExTRI2; PMID 8006022
- RHOA (ras homolog family member A): ExTRI2; PMID 34757684
- GNG12 (G protein subunit gamma 12): ExTRI2; PMID 34757684
- SEMA4D (semaphorin 4D): ExTRI2; PMID 34757684
- SCNN1B (sodium channel epithelial 1 subunit beta): TFactS
- KRT8 (keratin 8): ExTRI2; PMID 7683460
- CD226 (CD226 molecule): ExTRI2; PMID 16887814
- SPSB2 (splA/ryanodine receptor domain and SOCS box containing 2): ExTRI2; PMID 34757684
- SHC4 (SHC adaptor protein 4): ExTRI2; PMID 34757684
- SH2B1 (SH2B adaptor protein 1): ExTRI2; PMID 34757684
- HP (haptoglobin): ExTRI2; PMID 8294478
- USF1 (upstream transcription factor 1): TFactS
- INPPL1 (inositol polyphosphate phosphatase like 1): ExTRI2; PMID 34757684
- SHC2 (SHC adaptor protein 2): ExTRI2; PMID 34757684
- EGFR (epidermal growth factor receptor): ExTRI2; PMID 33407520
- GPX5 (glutathione peroxidase 5): TFactS, GEREDB; PMID 9444656
- ETS2 (ETS proto-oncogene 2, transcription factor): ExTRI2; PMID 1888697
- SGPP1 (sphingosine-1-phosphate phosphatase 1): TFactS
- CBX3 (chromobox 3): ExTRI2; PMID 11761715
- MMP8 (matrix metallopeptidase 8): ExTRI2; PMID 34757684
- HFE (homeostatic iron regulator): ExTRI2; PMID 9931446
- ECE1 (endothelin converting enzyme 1): TFactS
